Pathway figure: Functional system visualisation of the non-specific symptom pathway. Note: Blue functions denote Cluster 1; pink functions denote Cluster 2, and yellow functions denote safety-critical functions
Paper: Doing ‘detective work’ to find a cancer: how are non-specific symptom pathways for cancer investigation organised, and what are the implications for safety and quality of care? A multisite qualitative approach. Georgia B Black, et al. BMJ Qual Saf. 2025 Jul;34(7). PMC12229070, F1
